A compound

## Properties
- Formula: C19H24ClNO6
- Exact mass: 397.1292
- Mol weight: 397.85

Name of this compound: Acutumine
KEGG compound C16910

## Cross-references
- CAS: 17088-50-5
- PubChem: 96023403
- ChEBI: 80789
- KNApSAcK: C00025765
- J-GLOBAL: J14.492D
